MNXR156177: Formation of epoxy derivative of tacrolimus in hepatocytes

Reaction: 3 S-adenosyl-L-homocysteine (MNXM1102167) + 3 H(+) (MNXM1) + O2 (MNXM735438) + tacrolimus (MNXM737805) = 3 S-adenosyl-L-methionine (MNXM1363767) + 31-O-Desmethyl,19-Hydroxy,37, 39-Epoxy-tacrolimus (MNXM744698)
Mass and charge balanced.

The same reaction in each source database:
- BiGG EPOXTAChr (Formation of epoxy derivative of tacrolimus in hepatocytes): 3 S-Adenosyl-L-methionine + 31-O-Desmethyl,19-Hydroxy,37, 39-Epoxy-tacrolimus = 3 H+ + O2 O2 + 3 S-Adenosyl-L-homocysteine + Tacrolimus
